Mrps25 (MGI:MGI:1928140)
GO-CAM causal activity model. Organism: Mus musculus.

Annotated activities:
- Mrps25 acts causally upstream of or within mitochondrial translation [PMID 11023686]
- Mrps25 has structural constituent of ribosome [PMID 10938081]
Other statements:
- Mrps25 (located in mitochondrion (part of brain)) [PMID 14651853]
- Mrps25 (located in mitochondrion (part of heart)) [PMID 14651853]
- Mrps25 (located in mitochondrion (part of liver)) [PMID 14651853]
- Mrps25 (located in mitochondrion (part of metanephros)) [PMID 14651853]
- Mrps25 (located in mitochondrion) [PMID 18614015]
- Mrps25 (part of mitochondrial small ribosomal subunit) [PMID 10938081]